Reaction: O-[S-(3R)-3-hydroxyacylpantetheine-4'-phosphoryl]serine(1-) residue (CHEBI:78827) => O-[S-(2E)-2-enoylpantetheine-4'-phosphoryl]-L-serine(1-) residue (CHEBI:78784) + water (CHEBI:15377)

Catalytic residues:
- His1037 (His1037 in PDB 2vz9 chain A, CATH 3.10.129.110): electrostatic stabiliser, hydrogen bond donor
- Tyr1003 (Tyr1003 in PDB 2vz9 chain A, CATH 3.10.129.110): electrostatic stabiliser, hydrogen bond donor
- Leu885 (Leu885 in PDB 2vz9 chain A, CATH 3.10.129.110), main-C: electrostatic stabiliser, hydrogen bond acceptor
- Gly888 (Gly888 in PDB 2vz9 chain A, CATH 3.10.129.110), main-N: electrostatic stabiliser, hydrogen bond donor
- His878 (His878 in PDB 2vz9 chain A, CATH 3.10.129.110): hydrogen bond donor, proton acceptor
- Asp1033 (Asp1033 in PDB 2vz9 chain A, CATH 3.10.129.110): hydrogen bond donor, proton donor

Mechanism proposal 1 (rating 3 of 3): An oxyanion hole formed by an internal hydrogen bond with the β-hydroxyl of the substrate and with the Gly888-amide allows for the deprotonation of the α-carbonyl carbon by His878. This reaction creates an intermediate tautomer that collapses the oxyanion hole and eliminates its hydroxyl group as water by the deprotonation of Asp1033.
Step 1. An oxyanion hole formed by an internal hydrogen bond with the β-hydroxyl of the substrate and with the Gly888-amide allows for the deprotonation of the α-carbonyl carbon by His878.
Step 2. The oxyanion hole collapses, initiating double bond rearrangement. Asp1033 is deprotonated by the hydroxyl group producing water as a leaving group.
Chemical components: overall product formed, rate-determining step, intermediate collapse, dehydration, intermediate formation, proton transfer, aromatic unimolecular elimination by the conjugate base
References: doi:https://doi.org/10.1021/acscatal.8b02616; (PMID:18772430)

The enzyme is 3-hydroxydecanoyl-[acyl-carrier-protein] dehydratase (EC 4.2.1.59), M-CSA entry 972. Reference protein: A5YV76.
The mammalian fatty acid synthase (mFAS) is a multidomain protein with seven different active sites working together for the de novo synthesis of lipids, specifically palmitic acid. The dehydratase (DH) domain of mFAS catalyses the dehydration of the β-hydroxyacyl (HAC) to an α,β-unsaturated acyl intermediate.
